# fepE, regulator of length of O-antigen component of lipopolysaccharide chains (Escherichia coli K-12)

Lipid-related gene in the LIPID MAPS Proteome Database (LMP007760). Gene ID 945180. UniProt P26266.

Synonyms: ECK0580; JW0579
Summary: FepE is believed to be a component of the ferric enterobactin transport system, because mutation of fepE disrupts uptake of enterobactin . [More information is available at EcoCyc: EG10297].
Function: Part of the ferric enterobactin transport system.
Induction: Repressed by H-NS, induced by LeuO. A monocistronic operon. {ECO:0000269 PubMed:19429622}.
Similarity: Belongs to the WzzB/Cld/Rol family. {ECO:0000305}.
Subcellular Location: Cell inner membrane; Multi-pass membrane protein.
GO function: ferric-enterobactin transmembrane transporter activity (IMP)
GO process: ferric-enterobactin transport (IMP); iron ion homeostasis (IEA); lipopolysaccharide biosynthetic process (IEA)
GO component: integral component of membrane (IEA); plasma membrane (IDA)
Domains: LipoPS_biosynth